7-hydroxy-bacteriochlorophyllide-c (cpd36112) in ModelSEED biochemistry

formula C34H32MgN4O5R3, charge -1; SMILES *Cc1c2c3[n]4c1=CC1=[N]5->[Mg]46<-[N]4=C(C=3CC2=O)[C@@H](CCC(=O)[O-])[C@H](C)C4=C(C)c2c(C)c(C(C)O)c([n]26)C=C5C(CO)=C1CC(*)*

Synonyms: a 71-hydroxybacteriochlorophyllide c

MetaCyc 7-hydroxy-bacteriochlorophyllide-c

Formed in:
- H2O + S-Adenosyl-L-methionine + CPD-18867 <=> L-Methionine + H+ + 5'-Deoxyadenosine + 7-hydroxy-bacteriochlorophyllide-c (rxn45322)
Consumed in:
- H2O + S-Adenosyl-L-methionine + 7-hydroxy-bacteriochlorophyllide-c <=> L-Methionine + H+ + 5'-Deoxyadenosine + 7-dihydroxy-bacteriochlorophyllide-c (rxn45465)